T-cell surface glycoprotein CD5
KEGG ortholog K06455
Symbol: CD5

Pathways:
  Hematopoietic cell lineage (map04640)

Functional classification:
  KEGG Orthology (KO) > Brite Hierarchies > Protein families: signaling and cellular processes > CD molecules
  CD molecules > Proteins

Genes in model organisms:
  Homo sapiens (human): CD5
  Mus musculus (house mouse): Cd5
  Rattus norvegicus (rat): Cd5

References:
  Jones NH et al. Isolation of complementary DNA clones encoding the human lymphocyte glycoprotein T1/Leu-1. Nature 323:346-9 (1986) PMID:3093892
  Gary-Gouy H et al. Human CD5 promotes B-cell survival through stimulation of autocrine IL-10 production. Blood 100:4537-43 (2002) doi:10.1182/blood-2002-05-1525
